EC 4.99.1.2: alkylmercury lyase (BRENDA) (part 2 of 2)
Reaction: an alkylmercury + H+ = an alkane + Hg2+

Protein in Bacillus cereus RC607: merB1 (P16172) (isoform MerB3) [Chien 2010]
Substrates and products in Bacillus cereus RC607: ethylmercury chloride -> Hg2+ + ? (about 10% organomercury remaining after 24 h incubation) [Chien 2010]; methylmercury chloride -> Hg2+ + ? (about 10% organomercury remaining after 24 h incubation) [Chien 2010]; p-chloromercuribenzoate -> Hg2+ + p-hydroxybenzoate (about 10% organomercury remaining after 24 h incubation) [Chien 2010]; phenylmercury acetate -> ? (about 45% organomercury remaining after 24 h incubation) [Chien 2010]; thimerosal -> Hg2+ + ? (about 10% organomercury remaining after 24 h incubation) [Chien 2010]

Protein in Priestia megaterium MB1: merB3 (Q9RHR0) (merB3 (Q9RHR0): isoform MerB3) [Chien 2010]
Substrates and products in Priestia megaterium MB1: ethylmercury chloride -> Hg2+ + ? (about 10% organomercury remaining after 24 h incubation) [Chien 2010]; p-chloromercuribenzoate -> Hg2+ + p-hydroxybenzoate (about 12% organomercury remaining after 24 h incubation) [Chien 2010]; p-chloromercuribenzoate -> Hg2+ + p-hydroxybenzoate (about 7% organomercury remaining after 24 h incubation) [Chien 2010]; phenylmercury acetate -> ? (about 50% organomercury remaining after 24 h incubation) [Chien 2010]; phenylmercury acetate -> ? (about 65% organomercury remaining after 24 h incubation) [Chien 2010]

Protein in Staphylococcus aureus RN23: studied in [Chien 2010]
Substrates and products in Staphylococcus aureus RN23: ethylmercury chloride -> Hg2+ + ? (about 13% organomercury remaining after 24 h incubation) [Chien 2010]; methylmercury chloride -> Hg2+ + ? (about 52% organomercury remaining after 24 h incubation) [Chien 2010]; p-chloromercuribenzoate -> Hg2+ + p-hydroxybenzoate (about 18% organomercury remaining after 24 h incubation) [Chien 2010]; phenylmercury acetate -> ? (about 55% organomercury remaining after 24 h incubation) [Chien 2010]; thimerosal -> Hg2+ + ? (about 13% organomercury remaining after 24 h incubation) [Chien 2010]

Protein in Alcaligenes faecalis: studied in [Pahan 1990]
Substrates and products in Alcaligenes faecalis: phenylmercuric acetate + H+ -> benzene + Hg+ + Cl- [Pahan 1990]; thimerosal + H+ -> ? (i.e. sodium ethylmercurithiosalicylate) [Pahan 1990]
Cofactors in Alcaligenes faecalis: FAD [Pahan 1990]
Activators (+) in Alcaligenes faecalis: 2-mercaptoethanol [Pahan 1990]

Protein in Achromobacter cycloclastes: studied in [Taubner 2006]
Substrates and products in Achromobacter cycloclastes: RHg+ + H+ -> RH + Hg2+ [Taubner 2006]
Subunits in Achromobacter cycloclastes: MerB has a high structural similarity to the copper binding protein NosL, MerB and apo NosL are the only members of a new structural superfamily, each containing two perpendicularly arranged bbab motifs [Taubner 2006]
Names used in Achromobacter cycloclastes: alkylmercury mercuric-lyase [Taubner 2006]; merB [Taubner 2006]

Protein in Penicillium sp. / Penicillium sp. MR-2: MR-2 [Tezuka 1988]
Substrates and products in Penicillium sp. / Penicillium sp. MR-2: RHg+ + H+ -> RH + Hg2+ [Tezuka 1988]

Protein in Serratia sp.: studied in [Laddaga 1987]
Substrates and products in Serratia sp.: RHg+ + H+ -> RH + Hg2+ [Laddaga 1987]

Protein in Escherichia coli R831b: studied in [Melnick 2007]
Substrates and products in Escherichia coli R831b: RHg+ + H+ -> RH + Hg2+ [Melnick 2007]

Protein in Flavobacterium rigense: studied in [Gachhui 1997]

Protein in Escherichia coli Tn21: studied in [Kotrba 2009]

Protein in no activity in Bacillus subtilis / no activity in Bacillus subtilis 168: studied in [Chien 2010]

References:
[Tezuka 1988] Tezuka, T.; Takasaki, Y. Biodegradation of phenylmercuric acetate by organomercury-resistant Penicillum sp. MR-2 (1988), Agric. Biol. Chem., 52, 3183-3185.
[Laddaga 1987] Laddaga, R.A.; Chu, L.; Misra, T.K.; Silver, S. Nucleotide sequence and expression of the mercurial-resistance operon from Staphylococcus aureus plasmid pI258 (1987), Proc. Natl. Acad. Sci. USA, 84, 5106-5110.
[Gachhui 1997] Gachhui, R.; Chaudhuri, J.; Ray, S.; Pahan, K.; Mandal, A. Studies on mercury-detoxicating enzymes from a broad-spectrum mercury-resistant strain of Flavobacterium rigense (1997), Folia Microbiol. (Praha), 42, 337-343.
[Pahan 1990] Pahan, K.; Ray, S.; Gachhui, R.; Chaudhuri, J.; Mandal, A. Effect of thiol compounds and flavins on mercury and organomercurial degrading enzymes in mercury resistant aquatic bacteria (1990), Bull. Environ. Contam. Toxicol., 44, 216-223.
[Taubner 2006] Taubner, L.M.; McGuirl, M.A.; Dooley, D.M.; Copie, V. Structural studies of Apo NosL, an accessory protein of the nitrous oxide reductase system: insights from structural homology with MerB, a mercury resistance protein (2006), Biochemistry, 45, 12240-12252.
[Melnick 2007] Melnick, J.G.; Parkin, G. Cleaving mercury-alkyl bonds: a functional model for mercury detoxification by MerB (2007), Science, 317, 225-227.
[Kotrba 2009] Kotrba, P.; Najmanova, J.; Macek, T.; Ruml, T.; Mackova, M. Genetically modified plants in phytoremediation of heavy metal and metalloid soil and sediment pollution (2009), Biotechnol. Adv., 27, 799-810.
[Chien 2010] Chien, M.F.; Narita, M.; Lin, K.H.; Matsui, K.; Huang, C.C.; Endo, G. Organomercurials removal by heterogeneous merB genes harboring bacterial strains (2010), J. Biosci. Bioeng., 110, 94-98.